Reaction: chloroethane = acetaldehyde
Not balanced or not checked.

The same reaction in each source database:
- ModelSEED: Chloroethane = Acetaldehyde

Names: R09156
EC numbers: 1.13.12.-
Source identifiers: ModelSEED rxn16018
MetaNetX MNXR173667
